Heme O biosynthesis in Geobacter metallireducens (strain ATCC 53774 / DSM 7210 / GS-15)

Class: Porphyrin-containing compound metabolism

Sub-pathway: heme O from protoheme
Step 1 of 1: Protoheme IX farnesyltransferase, gene ctaB (Gmet_0253), UniProt Q39Z26, EC 2.5.1.141
  heme b + (2E,6E)-farnesyl diphosphate + H2O = Fe(II)-heme o + diphosphate [RHEA:28070]
  Location: Cell inner membrane; Multi-pass membrane protein
  Evidence for the pathway: by sequence model
